Gamma-secretase complex, Aph1b-Psen1 variant
Organism: Mus musculus
Complex Portal accession: CPX-4235
Assembly: Heterotetramer

Integral membrane aspartyl protease which performs the intramembrane cleavage of integral membrane proteins such as Notch receptors, clearing the anchors of type-I membrane proteins left in the membrane after shedding of their ectodomain. Cleaves proteins consisting of a single hydrophobic transmembrane helix and with a remaining ectodomain of limited length. Responsible for generating the carboxyl terminus of the amyloid beta-protein (Abeta) from the amyloid protein precursor, App (P12023).

Properties: Consists of a transmembrane horseshoe-shaped structure with Psen1 and Aph1b located at the centre. The heavily glycosylated ectodomain of Ncstn constitutes the bulk of the extracellular region of the complex. This directly interacts with two ends of the horseshoe and is thought to play a role in substrate recognition. Aph1b has been proposed to play a scaffolding role. Psenen is essential for proteolytic activity of the mature complex, and facilitates auto-proteolysis of Psen1 in a long cytosolic loop between its sixth and seventh transmembrane helix. Four variants of this complex exist, with the Aph1a-Psen1 variant (CPX-4234) being the most abundant. There is some evidence for substrate specificity between the variants.

Gene Ontology: Golgi membrane (GO:0000139); endoplasmic reticulum (GO:0005783); plasma membrane (GO:0005886); aspartic endopeptidase activity, intramembrane cleaving (GO:0042500); membrane protein intracellular domain proteolysis (GO:0031293); amyloid precursor protein catabolic process (GO:0042987); Notch receptor processing (GO:0007220); gamma-secretase complex (GO:0070765)

Components:
- Psen1 processed chain (Presenilin-1, UniProt P49769-PRO_0000025597), 1 copy
- Psen1 processed chain (Presenilin-1, UniProt P49769-PRO_0000025598), 1 copy
- Ncstn (Nicastrin, UniProt P57716), 1 copy
- Aph1b (Gamma-secretase subunit APH-1B, UniProt Q8C7N7), 1 copy
- Psenen (Gamma-secretase subunit PEN-2, UniProt Q9CQR7), 1 copy

EC: 3.4.23
Evidence: biological system reconstruction evidence based on homology evidence used in manual assertion (ECO:0005610)
References: PMID 26280335, PMID 15274632, PMID 10206645